SLTM (Homo sapiens): relations recorded in Comparative Toxicogenomics Database
Gene-to-gene relations here were derived automatically, often by joining two papers through a shared chemical. They need not mean that one gene acts on the other.

SLTM has its expression controlled by FGF2 [PMID 37664457]; INS [PMID 28628672].
SLTM has its state changed by OGA.
SLTM is affected by 3-isobutyl-1-methyl-7H-xanthine [PMID 28628672]; 4,4'-sulfonyldiphenol [PMID 28628672]; Bisphenol B [PMID 34186270]; FR900359 [PMID 37730182]; Rosiglitazone [PMID 20847119]; acrolein [PMID 32699268, 32845096]; aflatoxin B1 [PMID 30157460]; alpha-pinene [PMID 32699268]; benzo[a]pyrene diol epoxide I [PMID 19150397]; benzo[e]pyrene [PMID 30157460]; bisphenol A [PMID 28628672, 31601247, 33670352, 34186270]; bleomycin A5 [PMID 21040473]; butanal [PMID 26079696]; cadmium dichloride [PMID 26472689, 33453195]; caffeine [PMID 35688186]; celastrol [PMID 17010675]; coumarin [PMID 35688186]; dexamethasone [PMID 28628672]; enzyme inhibitor [PMID 23301498]; gedunin [PMID 17010675]; indometacin [PMID 28628672]; methapyrilene [PMID 30157460]; ozone [PMID 32699268, 32845096]; pioglitazone [PMID 20847119]; ribonucleotide.
SLTM is affected by sodium arsenite [PMID 29301061, 36209798]; sunitinib [PMID 31533062]; tert-butyl hydroperoxide [PMID 20847119]; titanium dioxide [PMID 34973136]; troglitazone [PMID 20847119]; volatile organic compound [PMID 32699268].